Reaction: butanal (MNXM1017) + H(+) (MNXM1) + NADPH (MNXM738702) = NADP(+) (MNXM5) + butan-2-ol (MNXM731152)
Mass and charge balanced.
Compounds:
- butanal (MNXM1017; chebi:15743), C4H8O, charge 0, SMILES CCCC=O
- H(+) (MNXM1; mnx:PROTON), H, charge 1, SMILES [H+]
- NADPH (MNXM738702; chebi:57783), C21H26N7O17P3, charge -4, SMILES NC(=O)C1=CN([C@@H]2O[C@H](COP(=O)([O-])OP(=O)([O-])OC[C@H]3O[C@@H](N4C=NC5=C4N=CN=C5N)[C@H](OP(=O)([O-])[O-])[C@@H]3O)[C@@H](O)[C@H]2O)C=CC1
- NADP(+) (MNXM5; chebi:58349), C21H25N7O17P3, charge -3, SMILES NC(=O)C1=CC=C[N+]([C@@H]2O[C@H](COP(=O)([O-])OP(=O)([O-])OC[C@H]3O[C@@H](N4C=NC5=C4N=CN=C5N)[C@H](OP(=O)([O-])[O-])[C@@H]3O)[C@@H](O)[C@H]2O)=C1
- butan-2-ol (MNXM731152; chebi:35687), C4H10O, charge 0, SMILES CCC(C)O

The same reaction in each source database:
- ModelSEED: NADP + 1-methyl-1-propanol = NADPH + H+ + Butanal

Names: alcohol dehydrogenase [NAD(P)+]; ALCOHOL-DEHYDROGENASE-NADP+-RXN.c.metaexp.BUTANAL_CPD-326_NADP_NADPH; alcohol dehydrogenase [NAD(P)]; alcohol:NAD(P)+ oxidoreductase; aldehyde reductase (NADPH/NADH); retinal reductase; alcohol dehydrogenase [NAD(P)(+)]
EC numbers: 1.1.1.71 (alcohol dehydrogenase [NAD(P)(+)])
Source identifiers: ModelSEED rxn35736
MetaNetX MNXR181072
